Pathway figure: Different functions that As–RAD9 may be involved in
Paper: Investigation of the Possible Role of RAD9 in Post-Diapaused Embryonic Development of the Brine Shrimp Artemia sinica. Huifang Huang, et al. Genes (Basel). 2019 Oct;10(10):768. PMC6826366, F10
Possible Homo sapiens genes, matched automatically to the figure's text: YWHAQ, POLD1, CHEK1, HUS1, ATR, RAD1, RAD9A, RPA1, RPA2, RPA3

Caption: The different functions that As–RAD9 may be involved in. (A) The checkpoint signaling pathway that may lead to cell and organic developmental arrest; (B) The CHK1/RAD9 complex in cycling cells; (C) Monomer As–RAD9 may interact with different proteins and be involved in various signaling pathways.
